OR10G7 (olfactory receptor, family 10, subfamily G, member 7)
Signalling relations curated in SPIKE. Organism: Homo sapiens.

- Member of: Olfactory receptors-F10 (family)